Curated chemical-gene interactions, Comparative Toxicogenomics Database (part 11 of 20)
Organism: Mus musculus

- [Air Pollutants results in increased abundance of [Ozone co-treated with the compound]] which results in increased expression of LIG1 mRNA (PMID 34911549)
- [Air Pollutants results in increased abundance of [Ozone co-treated with the compound]] which results in increased expression of LILRA5 mRNA (PMID 34911549)
- [Air Pollutants results in increased abundance of the compound] which results in increased expression of LILRA5 mRNA (PMID 34911549)
- [Air Pollutants results in increased abundance of [Ozone co-treated with the compound]] which results in decreased expression of LIMS2 mRNA (PMID 34911549)
- [Air Pollutants results in increased abundance of the compound] which results in increased expression of LIN28A mRNA (PMID 34911549)
- [Air Pollutants results in increased abundance of [Ozone co-treated with the compound]] which results in increased expression of LIN9 mRNA (PMID 34911549)
- [Air Pollutants results in increased abundance of the compound] which results in increased expression of LIPA mRNA (PMID 34911549)
- [Air Pollutants results in increased abundance of [Ozone co-treated with the compound]] which results in decreased expression of LIPG mRNA (PMID 34911549)
- [Air Pollutants results in increased abundance of [Ozone co-treated with the compound]] which results in increased expression of LLGL2 mRNA (PMID 34911549)
- [Air Pollutants results in increased abundance of [Ozone co-treated with the compound]] which results in decreased expression of LMBR1L mRNA (PMID 34911549)
- [Air Pollutants results in increased abundance of [Ozone co-treated with the compound]] which results in decreased expression of LMCD1 mRNA (PMID 34911549)
- [Air Pollutants results in increased abundance of the compound] which results in decreased expression of LMCD1 mRNA (PMID 34911549)
- [Air Pollutants results in increased abundance of [Ozone co-treated with the compound]] which results in increased expression of LMNB1 mRNA (PMID 34911549)
- [Air Pollutants results in increased abundance of the compound] which results in increased expression of LMNB1 mRNA (PMID 34911549)
- [Air Pollutants results in increased abundance of [Ozone co-treated with the compound]] which results in increased expression of LMNB2 mRNA (PMID 34911549)
- [Air Pollutants results in increased abundance of [Ozone co-treated with the compound]] which results in decreased expression of LMNTD1 mRNA (PMID 34911549)
- [Air Pollutants results in increased abundance of [Ozone co-treated with the compound]] which results in increased expression of LMO7 mRNA (PMID 34911549)
- [Air Pollutants results in increased abundance of [Ozone co-treated with the compound]] which results in increased expression of LONRF3 mRNA (PMID 34911549)
- [Air Pollutants results in increased abundance of [Ozone co-treated with the compound]] which results in increased expression of LPAR2 mRNA (PMID 34911549)
- [Air Pollutants results in increased abundance of [Ozone co-treated with the compound]] which results in decreased expression of LPAR5 mRNA (PMID 34911549)
- [Air Pollutants results in increased abundance of [Ozone co-treated with the compound]] which results in increased expression of LPCAT4 mRNA (PMID 34911549)
- [Air Pollutants results in increased abundance of [Ozone co-treated with the compound]] which results in decreased expression of LPIN2 mRNA (PMID 34911549)
- [Air Pollutants results in increased abundance of the compound] which results in increased expression of LRAT mRNA (PMID 34911549)
- [Air Pollutants results in increased abundance of [Ozone co-treated with the compound]] which results in decreased expression of LRCH2 mRNA (PMID 34911549)
- [Air Pollutants results in increased abundance of [Ozone co-treated with the compound]] which results in increased expression of LRG1 mRNA (PMID 34911549)
- [Air Pollutants results in increased abundance of [Ozone co-treated with the compound]] which results in increased expression of LRMDA mRNA (PMID 34911549)
- [Air Pollutants results in increased abundance of [Ozone co-treated with the compound]] which results in increased expression of LRP11 mRNA (PMID 34911549)
- [Air Pollutants results in increased abundance of [Ozone co-treated with the compound]] which results in increased expression of LRP12 mRNA (PMID 34911549)
- [Air Pollutants results in increased abundance of the compound] which results in increased expression of LRP12 mRNA (PMID 34911549)
- [Air Pollutants results in increased abundance of [Ozone co-treated with the compound]] which results in increased expression of LRP2 mRNA (PMID 34911549)
- [Air Pollutants results in increased abundance of [Ozone co-treated with the compound]] which results in decreased expression of LRP5 mRNA (PMID 34911549)
- [Air Pollutants results in increased abundance of [Ozone co-treated with the compound]] which results in increased expression of LRP8 mRNA (PMID 34911549)
- [Air Pollutants results in increased abundance of [Ozone co-treated with the compound]] which results in increased expression of LRRC17 mRNA (PMID 34911549)
- [Air Pollutants results in increased abundance of [Ozone co-treated with the compound]] which results in increased expression of LRRC23 mRNA (PMID 34911549)
- [Air Pollutants results in increased abundance of the compound] which results in increased expression of LRRC25 mRNA (PMID 34911549)
- [Air Pollutants results in increased abundance of [Ozone co-treated with the compound]] which results in decreased expression of LRRC32 mRNA (PMID 34911549)
- [Air Pollutants results in increased abundance of [Ozone co-treated with the compound]] which results in increased expression of LRRC34 mRNA (PMID 34911549)
- [Air Pollutants results in increased abundance of [Ozone co-treated with the compound]] which results in decreased expression of LRRC36 mRNA (PMID 34911549)
- [Air Pollutants results in increased abundance of [Ozone co-treated with the compound]] which results in increased expression of LRRC40 mRNA (PMID 34911549)
- [Air Pollutants results in increased abundance of [Ozone co-treated with the compound]] which results in increased expression of LRRC46 mRNA (PMID 34911549)
- [Air Pollutants results in increased abundance of [Ozone co-treated with the compound]] which results in increased expression of LRRC59 mRNA (PMID 34911549)
- [Air Pollutants results in increased abundance of [Ozone co-treated with the compound]] which results in increased expression of LRRC73 mRNA (PMID 34911549)
- [Air Pollutants results in increased abundance of [Ozone co-treated with the compound]] which results in increased expression of LRRC74B mRNA (PMID 34911549)
- [Air Pollutants results in increased abundance of [Ozone co-treated with the compound]] which results in decreased expression of LRRC8A mRNA (PMID 34911549)
- [Air Pollutants results in increased abundance of [Ozone co-treated with the compound]] which results in increased expression of LRRCC1 mRNA (PMID 34911549)
- [Air Pollutants results in increased abundance of [Ozone co-treated with the compound]] which results in increased expression of LRRIQ1 mRNA (PMID 34911549)
- [Air Pollutants results in increased abundance of [Ozone co-treated with the compound]] which results in increased expression of LRTM2 mRNA (PMID 34911549)
- [Air Pollutants results in increased abundance of [Ozone co-treated with the compound]] which results in increased expression of LRWD1 mRNA (PMID 34911549)
- [Air Pollutants results in increased abundance of [Ozone co-treated with the compound]] which results in increased expression of LSM2 mRNA (PMID 34911549)
- [Air Pollutants results in increased abundance of [Ozone co-treated with the compound]] which results in increased expression of LSM4 mRNA (PMID 34911549)
- [Air Pollutants results in increased abundance of [Ozone co-treated with the compound]] which results in increased expression of LSM5 mRNA (PMID 34911549)
- [Air Pollutants results in increased abundance of [Ozone co-treated with the compound]] which results in increased expression of LSM6 mRNA (PMID 34911549)
- [Air Pollutants results in increased abundance of [Ozone co-treated with the compound]] which results in decreased expression of LSP1 mRNA (PMID 34911549)
- [Air Pollutants results in increased abundance of [Ozone co-treated with the compound]] which results in increased expression of LSR mRNA (PMID 34911549)
- [Air Pollutants results in increased abundance of [Ozone co-treated with the compound]] which results in decreased expression of LST1 mRNA (PMID 34911549)
- [Air Pollutants results in increased abundance of [Ozone co-treated with the compound]] which results in decreased expression of LTBP4 mRNA (PMID 34911549)
- [Air Pollutants results in increased abundance of [Ozone co-treated with the compound]] which results in increased expression of LTF mRNA (PMID 34911549)
- [Air Pollutants results in increased abundance of [Ozone co-treated with the compound]] which results in decreased expression of LY6A2 mRNA (PMID 34911549)
- [Air Pollutants results in increased abundance of the compound] which results in increased expression of LY6C2 mRNA (PMID 34911549)
- [Air Pollutants results in increased abundance of [Ozone co-treated with the compound]] which results in decreased expression of LY6D mRNA (PMID 34911549)
- [Air Pollutants results in increased abundance of [Ozone co-treated with the compound]] which results in increased expression of LY6G6C mRNA (PMID 34911549)
- [Air Pollutants results in increased abundance of the compound] which results in increased expression of LY75 mRNA (PMID 34911549)
- [Air Pollutants results in increased abundance of [Ozone co-treated with the compound]] which results in decreased expression of LY86 mRNA (PMID 34911549)
- [Air Pollutants results in increased abundance of [Ozone co-treated with the compound]] which results in decreased expression of LY9 mRNA (PMID 34911549)
- [Air Pollutants results in increased abundance of [Ozone co-treated with the compound]] which results in increased expression of LYPD6B mRNA (PMID 34911549)
- [Air Pollutants results in increased abundance of [Ozone co-treated with the compound]] which results in decreased expression of LYSMD2 mRNA (PMID 34911549)
- [Air Pollutants results in increased abundance of [Ozone co-treated with the compound]] which results in decreased expression of LYVE1 mRNA (PMID 34911549)
- [Air Pollutants results in increased abundance of [Ozone co-treated with the compound]] which results in decreased expression of LYZ1 mRNA (PMID 34911549)
- [Air Pollutants results in increased abundance of [Ozone co-treated with the compound]] which results in increased expression of M1AP mRNA (PMID 34911549)
- [Air Pollutants results in increased abundance of [Ozone co-treated with the compound]] which results in increased expression of MAB21L3 mRNA (PMID 34911549)
- [Air Pollutants results in increased abundance of [Ozone co-treated with the compound]] which results in increased expression of MAB21L4 mRNA (PMID 34911549)
- [Air Pollutants results in increased abundance of [Ozone co-treated with the compound]] which results in decreased expression of MACF1 mRNA (PMID 34911549)
- [Air Pollutants results in increased abundance of [Ozone co-treated with the compound]] which results in increased expression of MAD2L1 mRNA (PMID 34911549)
- [Air Pollutants results in increased abundance of [Ozone co-treated with the compound]] which results in increased expression of MAD2L2 mRNA (PMID 34911549)
- [Air Pollutants results in increased abundance of [Ozone co-treated with the compound]] which results in decreased expression of MADD mRNA (PMID 34911549)
- [Air Pollutants results in increased abundance of [Ozone co-treated with the compound]] which results in decreased expression of MAF1 mRNA (PMID 34911549)
- [Air Pollutants results in increased abundance of [Ozone co-treated with the compound]] which results in increased expression of MAFF mRNA (PMID 34911549)
- [Air Pollutants results in increased abundance of [Ozone co-treated with the compound]] which results in decreased expression of MAFK mRNA (PMID 34911549)
- [Air Pollutants results in increased abundance of [Ozone co-treated with the compound]] which results in decreased expression of MAGEE1 mRNA (PMID 34911549)
- [Air Pollutants results in increased abundance of [Ozone co-treated with the compound]] which results in increased expression of MAL mRNA (PMID 34911549)
- [Air Pollutants results in increased abundance of [Ozone co-treated with the compound]] which results in decreased expression of MAMDC2 mRNA (PMID 34911549)
- [Air Pollutants results in increased abundance of [Ozone co-treated with the compound]] which results in decreased expression of MAML2 mRNA (PMID 34911549)
- [Air Pollutants results in increased abundance of [Ozone co-treated with the compound]] which results in decreased expression of MAML3 mRNA (PMID 34911549)
- [Air Pollutants results in increased abundance of [Ozone co-treated with the compound]] which results in decreased expression of MAMLD1 mRNA (PMID 34911549)
- [Air Pollutants results in increased abundance of [Ozone co-treated with the compound]] which results in decreased expression of MAN2C1 mRNA (PMID 34911549)
- [Air Pollutants results in increased abundance of the compound] which results in increased expression of MANEA mRNA (PMID 34911549)
- [Air Pollutants results in increased abundance of [Ozone co-treated with the compound]] which results in increased expression of MANF mRNA (PMID 34911549)
- [Air Pollutants results in increased abundance of [Ozone co-treated with the compound]] which results in increased expression of MAP1A mRNA (PMID 34911549)
- the compound inhibits the reaction [Bleomycin results in increased expression of MAP1LC3B protein modified form] (PMID 31302203)
- [Air Pollutants results in increased abundance of [Ozone co-treated with the compound]] which results in increased expression of MAP2 mRNA (PMID 34911549)
- [Air Pollutants results in increased abundance of [Ozone co-treated with the compound]] which results in decreased expression of MAP2K6 mRNA (PMID 34911549)
- [Air Pollutants results in increased abundance of [Ozone co-treated with the compound]] which results in decreased expression of MAP3K1 mRNA (PMID 34911549)
- [Air Pollutants results in increased abundance of [Ozone co-treated with the compound]] which results in decreased expression of MAP3K11 mRNA (PMID 34911549)
- [Air Pollutants results in increased abundance of the compound] which results in increased expression of MAP3K15 mRNA (PMID 34911549)
- [Air Pollutants results in increased abundance of [Ozone co-treated with the compound]] which results in decreased expression of MAP3K3 mRNA (PMID 34911549)
- [Air Pollutants results in increased abundance of [Ozone co-treated with the compound]] which results in decreased expression of MAP3K6 mRNA (PMID 34911549)
- [Air Pollutants results in increased abundance of [Ozone co-treated with the compound]] which results in decreased expression of MAP3K8 mRNA (PMID 34911549)
- [Air Pollutants results in increased abundance of [Ozone co-treated with the compound]] which results in increased expression of MAP3K9 mRNA (PMID 34911549)
- [Air Pollutants results in increased abundance of [Ozone co-treated with the compound]] which results in decreased expression of MAP4K2 mRNA (PMID 34911549)
- [Air Pollutants results in increased abundance of [Ozone co-treated with the compound]] which results in increased expression of MAP9 mRNA (PMID 34911549)
- [Air Pollutants results in increased abundance of [Ozone co-treated with the compound]] which results in increased expression of MAPK13 mRNA (PMID 34911549)
- [Air Pollutants results in increased abundance of [Ozone co-treated with the compound]] which results in decreased expression of MAPK1IP1 mRNA (PMID 34911549)
- [Air Pollutants results in increased abundance of [Ozone co-treated with the compound]] which results in decreased expression of MAPK8IP3 mRNA (PMID 34911549)
- [Air Pollutants results in increased abundance of [Ozone co-treated with the compound]] which results in decreased expression of MAPK9 mRNA (PMID 34911549)
- [Air Pollutants results in increased abundance of [Ozone co-treated with the compound]] which results in increased expression of MAPRE1 mRNA (PMID 34911549)
- [Air Pollutants results in increased abundance of [Ozone co-treated with the compound]] which results in decreased expression of MAPT mRNA (PMID 34911549)
- [Air Pollutants results in increased abundance of [Ozone co-treated with the compound]] which results in decreased expression of MARCHF1 mRNA (PMID 34911549)
- [Air Pollutants results in increased abundance of [Ozone co-treated with the compound]] which results in decreased expression of MARCHF2 mRNA (PMID 34911549)
- [Air Pollutants results in increased abundance of [Ozone co-treated with the compound]] which results in decreased expression of MARCHF4 mRNA (PMID 34911549)
- [Air Pollutants results in increased abundance of [Ozone co-treated with the compound]] which results in increased expression of MARCKSL1 mRNA (PMID 34911549)
- [Air Pollutants results in increased abundance of [Ozone co-treated with the compound]] which results in increased expression of MARCO mRNA (PMID 34911549)
- [Air Pollutants results in increased abundance of [Ozone co-treated with the compound]] which results in increased expression of MARS2 mRNA (PMID 34911549)
- [Air Pollutants results in increased abundance of [Ozone co-treated with the compound]] which results in decreased expression of MARVELD1 mRNA (PMID 34911549)
- [Air Pollutants results in increased abundance of [Ozone co-treated with the compound]] which results in increased expression of MARVELD3 mRNA (PMID 34911549)
- [Air Pollutants results in increased abundance of [Ozone co-treated with the compound]] which results in increased expression of MASTL mRNA (PMID 34911549)
- [Air Pollutants results in increased abundance of [Ozone co-treated with the compound]] which results in increased expression of MAT1A mRNA (PMID 34911549)
- [Air Pollutants results in increased abundance of [Ozone co-treated with the compound]] which results in decreased expression of MAT2A mRNA (PMID 34911549)
- [Air Pollutants results in increased abundance of [Ozone co-treated with the compound]] which results in increased expression of MBNL3 mRNA (PMID 34911549)
- [Air Pollutants results in increased abundance of [Ozone co-treated with the compound]] which results in increased expression of MBOAT1 mRNA (PMID 34911549)
- [Air Pollutants results in increased abundance of [Ozone co-treated with the compound]] which results in increased expression of MC5R mRNA (PMID 34911549)
- [Air Pollutants results in increased abundance of [Ozone co-treated with the compound]] which results in decreased expression of MCC mRNA (PMID 34911549)
- [Air Pollutants results in increased abundance of [Ozone co-treated with the compound]] which results in increased expression of MCEMP1 mRNA (PMID 34911549)
- [Air Pollutants results in increased abundance of the compound] which results in increased expression of MCEMP1 mRNA (PMID 34911549)
- [Air Pollutants results in increased abundance of [Ozone co-treated with the compound]] which results in decreased expression of MCF2L mRNA (PMID 34911549)
- [Air Pollutants results in increased abundance of [Ozone co-treated with the compound]] which results in decreased expression of MCHR1 mRNA (PMID 34911549)
- [Air Pollutants results in increased abundance of [Ozone co-treated with the compound]] which results in increased expression of MCIDAS mRNA (PMID 34911549)
- [Air Pollutants results in increased abundance of [Ozone co-treated with the compound]] which results in increased expression of MCM10 mRNA (PMID 34911549)
- [Air Pollutants results in increased abundance of [Ozone co-treated with the compound]] which results in increased expression of MCM2 mRNA (PMID 34911549)
- [Air Pollutants results in increased abundance of [Ozone co-treated with the compound]] which results in increased expression of MCM3 mRNA (PMID 34911549)
- [Air Pollutants results in increased abundance of [Ozone co-treated with the compound]] which results in increased expression of MCM4 mRNA (PMID 34911549)
- [Air Pollutants results in increased abundance of [Ozone co-treated with the compound]] which results in increased expression of MCM5 mRNA (PMID 34911549)
- [Air Pollutants results in increased abundance of [Ozone co-treated with the compound]] which results in increased expression of MCM6 mRNA (PMID 34911549)
- [Air Pollutants results in increased abundance of [Ozone co-treated with the compound]] which results in increased expression of MCM7 mRNA (PMID 34911549)
- [Air Pollutants results in increased abundance of [Ozone co-treated with the compound]] which results in increased expression of MCM8 mRNA (PMID 34911549)
- [Air Pollutants results in increased abundance of the compound] which results in decreased expression of MCMBP mRNA (PMID 34911549)
- [Air Pollutants results in increased abundance of the compound] which results in increased expression of MCOLN3 mRNA (PMID 34911549)
- [Air Pollutants results in increased abundance of [Ozone co-treated with the compound]] which results in increased expression of MCPH1 mRNA (PMID 34911549)
- [Air Pollutants results in increased abundance of [Ozone co-treated with the compound]] which results in increased expression of MDM1 mRNA (PMID 34911549)
- [Air Pollutants results in increased abundance of [Ozone co-treated with the compound]] which results in increased expression of MDP1 mRNA (PMID 34911549)
- [Air Pollutants results in increased abundance of [Ozone co-treated with the compound]] which results in increased expression of ME2 mRNA (PMID 34911549)
- [Air Pollutants results in increased abundance of [Ozone co-treated with the compound]] which results in increased expression of MEDAG mRNA (PMID 34911549)
- [Air Pollutants results in increased abundance of [Ozone co-treated with the compound]] which results in decreased expression of MEFV mRNA (PMID 34911549)
- [Air Pollutants results in increased abundance of [Ozone co-treated with the compound]] which results in increased expression of MEIG1 mRNA (PMID 34911549)
- [Air Pollutants results in increased abundance of [Ozone co-treated with the compound]] which results in decreased expression of MEIS1 mRNA (PMID 34911549)
- [Air Pollutants results in increased abundance of [Ozone co-treated with the compound]] which results in decreased expression of MEIS2 mRNA (PMID 34911549)
- [Air Pollutants results in increased abundance of [Ozone co-treated with the compound]] which results in increased expression of MELK mRNA (PMID 34911549)
- [Air Pollutants results in increased abundance of [Ozone co-treated with the compound]] which results in decreased expression of MEOX1 mRNA (PMID 34911549)
- [Air Pollutants results in increased abundance of the compound] which results in decreased expression of MEPCE mRNA (PMID 34911549)
- [Air Pollutants results in increased abundance of [Ozone co-treated with the compound]] which results in decreased expression of MERTK mRNA (PMID 34911549)
- [Air Pollutants results in increased abundance of [Ozone co-treated with the compound]] which results in decreased expression of MESP1 mRNA (PMID 34911549)
- [Air Pollutants results in increased abundance of [Ozone co-treated with the compound]] which results in increased expression of METTL1 mRNA (PMID 34911549)
- [Air Pollutants results in increased abundance of [Ozone co-treated with the compound]] which results in increased expression of METTL15 mRNA (PMID 34911549)
- [Air Pollutants results in increased abundance of [Ozone co-treated with the compound]] which results in decreased expression of METTL24 mRNA (PMID 34911549)
- [Air Pollutants results in increased abundance of [Ozone co-treated with the compound]] which results in decreased expression of METTL25B mRNA (PMID 34911549)
- [Air Pollutants results in increased abundance of [Ozone co-treated with the compound]] which results in decreased expression of MFAP2 mRNA (PMID 34911549)
- [Air Pollutants results in increased abundance of [Ozone co-treated with the compound]] which results in decreased expression of MFNG mRNA (PMID 34911549)
- [Air Pollutants results in increased abundance of [Ozone co-treated with the compound]] which results in increased expression of MFSD13A mRNA (PMID 34911549)
- [Air Pollutants results in increased abundance of [Ozone co-treated with the compound]] which results in increased expression of MFSD2A mRNA (PMID 34911549)
- [Air Pollutants results in increased abundance of the compound] which results in increased expression of MFSD2B mRNA (PMID 34911549)
- [Air Pollutants results in increased abundance of [Ozone co-treated with the compound]] which results in increased expression of MFSD9 mRNA (PMID 34911549)
- [Air Pollutants results in increased abundance of [Ozone co-treated with the compound]] which results in decreased expression of MGL2 mRNA (PMID 34911549)
- [Air Pollutants results in increased abundance of [Ozone co-treated with the compound]] which results in decreased expression of MGLL mRNA (PMID 34911549)
- [Air Pollutants results in increased abundance of [Ozone co-treated with the compound]] which results in increased expression of MGMT mRNA (PMID 34911549)
- [Air Pollutants results in increased abundance of [Ozone co-treated with the compound]] which results in increased expression of MGST2 mRNA (PMID 34911549)
- [Air Pollutants results in increased abundance of [Ozone co-treated with the compound]] which results in increased expression of MGST3 mRNA (PMID 34911549)
- [Air Pollutants results in increased abundance of [Ozone co-treated with the compound]] which results in decreased expression of MIB2 mRNA (PMID 34911549)
- [Air Pollutants results in increased abundance of [Ozone co-treated with the compound]] which results in increased expression of MICOS10 mRNA (PMID 34911549)
- [Air Pollutants results in increased abundance of [Ozone co-treated with the compound]] which results in decreased expression of MID2 mRNA (PMID 34911549)
- [Air Pollutants results in increased abundance of [Ozone co-treated with the compound]] which results in decreased expression of MIDEAS mRNA (PMID 34911549)
- [Air Pollutants results in increased abundance of [Ozone co-treated with the compound]] which results in increased expression of MIF mRNA (PMID 34911549)
- [Air Pollutants results in increased abundance of [Ozone co-treated with the compound]] which results in decreased expression of MINK1 mRNA (PMID 34911549)
- [Air Pollutants results in increased abundance of [Ozone co-treated with the compound]] which results in increased expression of MIS18A mRNA (PMID 34911549)
- [Air Pollutants results in increased abundance of [Ozone co-treated with the compound]] which results in increased expression of MIS18BP1 mRNA (PMID 34911549)
- [Air Pollutants results in increased abundance of [Ozone co-treated with the compound]] which results in increased expression of MIX23 mRNA (PMID 34911549)
- [Air Pollutants results in increased abundance of [Ozone co-treated with the compound]] which results in increased expression of MKI67 mRNA (PMID 34911549)
- [Air Pollutants results in increased abundance of [Ozone co-treated with the compound]] which results in increased expression of MKI67 protein (PMID 34911549)
- [Air Pollutants results in increased abundance of [Ozone co-treated with the compound]] which results in decreased expression of MKRN1 mRNA (PMID 34911549)
- [Air Pollutants results in increased abundance of the compound] which results in increased expression of MKRN1 mRNA (PMID 34911549)
- [Air Pollutants results in increased abundance of [Ozone co-treated with the compound]] which results in increased expression of MLF1 mRNA (PMID 34911549)
- [Air Pollutants results in increased abundance of [Ozone co-treated with the compound]] which results in decreased expression of MLLT6 mRNA (PMID 34911549)
- [Air Pollutants results in increased abundance of [Ozone co-treated with the compound]] which results in increased expression of MLPH mRNA (PMID 34911549)
- [Air Pollutants results in increased abundance of [Ozone co-treated with the compound]] which results in decreased expression of MLXIP mRNA (PMID 34911549)
- [Air Pollutants results in increased abundance of [Ozone co-treated with the compound]] which results in increased expression of MMACHC mRNA (PMID 34911549)
- [Air Pollutants results in increased abundance of [Ozone co-treated with the compound]] which results in increased expression of MMP11 mRNA (PMID 34911549)
- [Air Pollutants results in increased abundance of [Ozone co-treated with the compound]] which results in increased expression of MMP12 mRNA (PMID 34911549)
- [Air Pollutants results in increased abundance of [Ozone co-treated with the compound]] which results in increased expression of MMP14 mRNA (PMID 34911549)
- [Air Pollutants results in increased abundance of [Ozone co-treated with the compound]] which results in decreased expression of MMP15 mRNA (PMID 34911549)
- [Air Pollutants results in increased abundance of the compound] which results in increased expression of MMP25 mRNA (PMID 34911549)
- [Air Pollutants results in increased abundance of [Ozone co-treated with the compound]] which results in decreased expression of MMP28 mRNA (PMID 34911549)
- [Air Pollutants results in increased abundance of [Ozone co-treated with the compound]] which results in increased expression of MMP8 mRNA (PMID 34911549)

Compound: Soot (MeSH D053260)
